# MFAP2
Organism: Homo sapiens
Identifier: P55001
Protein name: Microfibrillar-associated protein 2

Regulation collected from pathway and interaction resources:
- Binding partners, no direction known: BGN [HPRD, SPIKE; PMID 11723132, 16189514]; FBN1 [HINT, HPRD, Lit-BM-17; PMID 11481325, 15980072, 19755719]

Intercellular roles and location: ecm, extracellular, ligand, secreted
NetPath pathways: Notch
SignaLink pathways: Notch